S1PR5: pathway-derived functional interactions
Reactome functional interaction network. Organism: Homo sapiens.

S1PR5 acts on [activation] RHOA.
S1PR5 is functionally linked, without direction, to [same complex, shared input] GNA12, GNAI1, GNAI2, GNAI3, GNAO1, GNAT3, GNAZ, GNB1, GNG2.
S1PR5 is inhibited by (-) [inhibition] GPSM1, GPSM3.